flaviolin linalyltransferase
KEGG ortholog K21340
Symbol: fnq26
EC: 2.5.1.123

[Functional classification]
KEGG Orthology (KO) > Not Included in Pathway or Brite > Unclassified: metabolism > Enzymes with EC numbers
Enzymes > 2. Transferases > 2.5  Transferring alkyl or aryl groups, other than methyl groups > 2.5.1  Transferring alkyl or aryl groups, other than methyl groups (only sub-subclass identified to date) > 2.5.1.123  flaviolin linalyltransferase

[References]
Haagen Y et al. A soluble, magnesium-independent prenyltransferase catalyzes reverse and regular C-prenylations and O-prenylations of aromatic substrates. FEBS Lett 581:2889-93 (2007) doi:10.1016/j.febslet.2007.05.031
